zearalenol
Danio rerio, Comparative Toxicogenomics Database, MeSH C029659

Zearalenol results in increased activity of protein:
- esr1, esr2a, esr2b (PMID 22045033)
